VX-agent
Electrophorus electricus, Comparative Toxicogenomics Database, MeSH C009680

VX-agent results in decreased activity of protein:
- ACHE (PMID 24345352)

Interactions in context:
- Obidoxime Chloride inhibits the reaction [VX-agent results in decreased activity of ACHE protein] (PMID 24345352)
- pralidoxime inhibits the reaction [VX-agent results in decreased activity of ACHE protein] (PMID 24345352)
- Trimedoxime affects the reaction [VX-agent results in decreased activity of ACHE protein] (PMID 24345352)
